yrvD
Bacillus subtilis 168, DBTBS 4.1

Genes
Genes Synonyms Direction Genome position Function COG ID
yrvD
- 2825846..2826169 COG5416S

Operon evidence: Genome analysis
Reference: Nickel M, et al. (2004)

Promoters

Binding factor Regulation Location Absolute position Binding seq.(cis-element) Experimental evidence
SigB Promoter ND 2826191..2826232 CCATGTTTAAAACCAGTCTTGATTGGGAAAGTTACCTCAATA Petersohn A, et al. (1999): HB

Terminator

No Data
